serine/threonine kinase 17a
Class: enzyme
Family: Death-associated kinase (DAPK) family
Genes: human STK17A

Ligands:
AT-9283 (inhibitor, inhibition; pIC50 8.0; human; PMID 19143567)
BAY-985 (inhibitor, inhibition; pIC50 6.5; human; PMID 31859507)
compound 7 [PMID: 34333981] (inhibitor, inhibition; pIC50 6.9; human; PMID 34333981)
tomivosertib (inhibitor, inhibition; pIC50 6.9; human; PMID 29526098)